Text mining of the figure suggests these Homo sapiens genes: AREG, HGF, CXCR4

Caption: Schematic representation of the potential regulation loop of MET and ETS collaboration. (1) MET is activated by HGF leading to its phosphorylation and (2) the activation of its downstream pathways. (3) ETS factors are activated potentially through MET pathway. (4) ETS target genes are up‐ or down‐regulated (5) leading to particular protein expression and a potential loop thanks to MET and HGF up‐regulation. (6) The activation loop led to the migration and invasion of prostate cancer cells. Created with Biorender.com
Paper: Functional interaction between receptor tyrosine kinase MET and ETS transcription factors promotes prostate cancer progression. Elisa Carouge, et al. Mol Oncol. 2025 Feb;19(2). PMC11793009, F9
Pathway figure: Potential regulation loop of MET and ETS collaboration
